MNXR181138: alcohol dehydrogenase [NAD(P)+]

Reaction: H(+) + NADPH + Phellandral = (1R,2R,4S)-isodihydrocarveol + NADP(+)
Mass and charge balanced.
Compounds:
- H(+) (MNXM1; mnx:PROTON), H, charge 1, SMILES [H+]
- NADPH (MNXM738702; chebi:57783), C21H26N7O17P3, charge -4, SMILES NC(=O)C1=CN([C@@H]2O[C@H](COP(=O)([O-])OP(=O)([O-])OC[C@H]3O[C@@H](N4C=NC5=C4N=CN=C5N)[C@H](OP(=O)([O-])[O-])[C@@H]3O)[C@@H](O)[C@H]2O)C=CC1
- Phellandral (MNXM74856; chebi:167401), C10H16O, charge 0, SMILES CC(C)C1CC=C(C=O)CC1
- (1R,2R,4S)-isodihydrocarveol (MNXM4903; chebi:150), C10H18O, charge 0, SMILES C=C(C)[C@H]1CC[C@@H](C)[C@H](O)C1
- NADP(+) (MNXM5; chebi:58349), C21H25N7O17P3, charge -3, SMILES NC(=O)C1=CC=C[N+]([C@@H]2O[C@H](COP(=O)([O-])OP(=O)([O-])OC[C@H]3O[C@@H](N4C=NC5=C4N=CN=C5N)[C@H](OP(=O)([O-])[O-])[C@@H]3O)[C@@H](O)[C@H]2O)=C1
EC numbers: 1.1.1.71 (alcohol dehydrogenase [NAD(P)(+)])

The same reaction in each source database:
- ModelSEED rxn35802 (alcohol dehydrogenase [NAD(P)+]; ALCOHOL-DEHYDROGENASE-NADP+-RXN.c.metaexp.CPD-10032_CPD-12467_NADP_NADPH; alcohol dehydrogenase [NAD(P)]; alcohol:NAD(P)+ oxidoreductase; aldehyde reductase (NADPH/NADH); retinal reductase): NADP + (1R,2R,4S)-Iso-dihydrocarveol = NADPH + H+ + 4-isopropylcyclohexenecarbaldehyde
